3,4,3',4'-tetrachlorobiphenyl
organism not stated, Comparative Toxicogenomics Database, MeSH C028451

3,4,3',4'-tetrachlorobiphenyl binds to protein:
- AHR (PMID 18708364)

3,4,3',4'-tetrachlorobiphenyl results in increased activity of protein:
- NOS3 (PMID 19265715)

Interactions in context:
- [3,4,3',4'-tetrachlorobiphenyl binds to AHR protein] which results in increased expression of CYP1A1 (PMID 19265715)
- CAV1 protein affects the reaction [3,4,3',4'-tetrachlorobiphenyl results in increased activity of NOS3 protein] (PMID 19265715)
- 3,4,3',4'-tetrachlorobiphenyl metabolite inhibits the reaction [8-anilino-1-naphthalenesulfonic acid binds to TTR protein] (PMID 22859314)

Effects on cell and tissue processes:
- 3,4,3',4'-tetrachlorobiphenyl results in increased response to oxidative stress (PMID 32677429)
